Pathway figure: RhoA/ROCK pathway
Paper: New Insights Into Molecular Mechanisms of Diabetic Kidney Disease. Shawn S. Badal, et al. Am J Kidney Dis. ;63(2 0 2):S63-S83. PMC3932114, F5
Possible Homo sapiens genes, matched automatically to the figure's text: RHOA, RASA1, SLC2A4RG, ROCK1, ROCK2

Caption: RhoA/ROCK pathway. Rho GTPases cycle between an inactive (GDP)- and an active (GTP)-bound form.
